Data on one enzyme class from the literature (BRENDA)

Gaber, A.; Yoshimura, K.; Tamoi, M.; Takeda, T.; Nakano, Y.; Shigeoka, S. Induction and functional analysis of two reduced nicotinamide adenine dinucleotide phosphate-dependent glutathione peroxidase-like proteins in Synechocystis PCC 6803 during the progression of oxidative stress (2004), Plant Physiol., 136, 2855-2861.
Organisms: Synechocystis sp.
Substrates and products: the enzyme isoforms GPX-1 and GPX-2 do not utilize reduced glutathione and unsaturated fatty acid hydroperoxides or alkyl hydroperoxides; tert-butyl hydroperoxide + NADPH + H+ -> ? + NADP+ + H2O
Cofactors: NADPH
Function: physiological function (isoforms GPX-1 and GPX-2 are essential for the removal of lipid hydroperoxides under normal and stress conditions, leading to the protection of membrane integrity)
Expression: no significant change in the protein level of GPX-2 is observed upon treatment with tert-butyl hydroperoxide; up-regulated (the steady-state transcript level of gpx-1 gradually increases under oxidative stress conditions imposed by high light intensity (0.35 mE m.2 s-1), high salinity (200 mM NaCl), or application of methyl viologen (0.001 mM) or tert-butyl hydroperoxide (0.001 mM) in the wild type and GPX-2 knock-out mutant cells. The protein level of GPX-2 increases approximately 3fold and 1.6fold at 3 h with the methyl viologen and NaCl treatments, respectively. Under high light conditions, the protein level of GPX-2 increases approximately 1.2fold)

Gaber, A.; Tamoi, M.; Takeda, T.; Nakano, Y.; Shigeoka, S. NADPH-dependent glutathione peroxidase-like proteins (Gpx-1, Gpx-2) reduce unsaturated fatty acid hydroperoxides in Synechocystis PCC 6803 (2001), FEBS Lett., 499, 32-36.
Organisms: Synechocystis sp.
Substrates and products: alpha-linolenic acid hydroperoxide + NADPH + H+ -> ? + NADP+ + H2O; cumene hydroperoxide + NADPH + H+ -> ? + NADP+ + H2O; linoleic acid hydroperoxide + NADPH + H+ -> ? + NADP+ + H2O; the enzyme does not use reduced glutathione as an electron donor. No activity with H2O2, phosphatidylcholine hydroperoxide and digalactosyl diacylglycerol hydroperoxide. Neither cytochrome c nor ascorbate substitute for NADPH as an electron donor; oleic acid hydroperoxide + NADPH + H+ -> oleic acid + NADP+ + H2O; tert-butyl hydroperoxide + NADPH + H+ -> ? + NADP+ + H2O
Cofactors: NADPH (dependent on)
Inhibitors (-): Ag+ (complete inhibition at 1 mM); Cu2+ (complete inhibition at 1 mM); Mercaptosuccinate; not inhibited by 1 mM cyanide and 1 mM azide; N-ethylmaleimide (60% inhibition of isoform Gpx-1 at 1 mM); p-chloromercuribenzoate (30% inhibition of isoform Gpx-1 at 0.3 mM)
IC50: 0.8 mM for Mercaptosuccinate (isoform Gpx-1, at pH 8.2 and 37°C)
KM: 0.0573 mM for NADPH (isoform Gpx-2, at pH 8.2 and 37°C); 0.0821 mM for alpha-linolenic acid hydroperoxide (isoform Gpx-2, at pH 8.2 and 37°C); 0.083 mM for NADPH (isoform Gpx-1, at pH 8.2 and 37°C); 0.215 mM for alpha-linolenic acid hydroperoxide (isoform Gpx-1, at pH 8.2 and 37°C)
Specific activity: 0.044 µmol/min/mg (isoform Gpx-1, using oleic acid hydroperoxide as substrate, at pH 8.2 and 37°C); 0.053 µmol/min/mg (isoform Gpx-2, using oleic acid hydroperoxide as substrate, at pH 8.2 and 37°C); 0.071 µmol/min/mg (isoform Gpx-1, using cumene hydroperoxide as substrate, at pH 8.2 and 37°C); 0.08 µmol/min/mg (isoform Gpx-2, using cumene hydroperoxide as substrate, at pH 8.2 and 37°C); 0.083 µmol/min/mg (isoform Gpx-1, using tert-butyl hydroperoxide as substrate, at pH 8.2 and 37°C); 0.085 µmol/min/mg (isoform Gpx-2, using tert-butyl hydroperoxide as substrate, at pH 8.2 and 37°C); 0.087 µmol/min/mg (isoform Gpx-1, using alpha-linoleic acid hydroperoxide as substrate, at pH 8.2 and 37°C); 0.106 µmol/min/mg (isoform Gpx-2, using alpha-linoleic acid hydroperoxide as substrate, at pH 8.2 and 37°C); 0.133 µmol/min/mg (isoform Gpx-1, using alpha-linolenic acid hydroperoxide as substrate, at pH 8.2 and 37°C); 0.15 µmol/min/mg (isoform Gpx-2, using alpha-linolenic acid hydroperoxide as substrate, at pH 8.2 and 37°C)
Subunits: monomer (1 * 16600, isoform Gpx-1, SDS-PAGE); monomer (1 * 16645, isoform Gpx-2, calculated from deduced amino acid sequence); monomer (1 * 18400, isoform Gpx-1, SDS-PAGE); monomer (1 * 18451, isoform Gpx-1, calculated from deduced amino acid sequence)
Molecular weight: 16600 Da (isoform Gpx-2, gel filtration); 16645 Da (1 * 16645, isoform Gpx-2, calculated from deduced amino acid sequence); 18400 Da (isoform Gpx-1, gel filtration); 18451 Da (1 * 18451, isoform Gpx-1, calculated from deduced amino acid sequence)
pH optimum: 8.2
Temperature optimum: 37 °C
Cloning: expressed in Escherichia coli BL21(DE3)pLysS cells
Purification: ADP-Sepharose affinity column chromatography, gel filtration

Enzyme: EC 1.11.1.22: hydroperoxy fatty acid reductase.
Synonyms: glutathione peroxidase-like protein, glutathione peroxidase-like protein-1, glutathione peroxidase-like protein-2, Gpx-1, GPx-2, slr1171, slr1992
Gaber 2004, Names used: glutathione peroxidase-like protein; Gpx-1 (isoform); GPx-2 (isoform); slr1171; slr1992
Gaber 2001, Names used: glutathione peroxidase-like protein-1; glutathione peroxidase-like protein-2; Gpx-1; GPx-2; slr1171; slr1992